HEXIM1
Type: protein
Organism: Homo sapiens
Identifier: O94992
Protein name: Protein HEXIM1

Targets:
- HEXIM1 down-regulates the activity of P-TEFb (complex) by binding. PMID 18371977
- HEXIM1 up-regulates the activity of KDM5B by relocalization. PMID 31776402